Neuroinflammation in the transition of acute to chronic pain and the opioid-induced hyperalgesia and tolerance
The role of neuroinflammation in the transition of acute to chronic pain and the opioid-induced hyperalgesia and tolerance. Marco Echeverria-Villalobos, et al. Front Pharmacol. 2023;14:1297931. PMC10755684, F2

Potential mechanisms of enteric gliosis. Noxious events, including surgical trauma and bowel surgery, produce enteric dysbiosis and activation of the IL-1 receptor, which induces a reactive phenotype of enteric glial cells (EGCs), a process called enteric gliosis. EGCs release cytokines, chemokines, and colony-stimulating factors 1 and 3 (CSF1, CSF3), key elements modulating macrophage activation. The crosstalk between EGCs and macrophages is crucial to enteric neuroinflammation and visceral afferent nerve hyperactivity. Vagal afferent neurons (VAN) are the primary enteric nociceptive neurons that integrate gut signaling and connect VAN via the vagus nerve to the NST in the brainstem. Enteric dysbiosis modulates inflammation in the afferent vagal nerve and the transmission of noxious information from the gut to the brain, contributing to central sensitization. The visceral nociceptive neurons and VAN hyperactivity also induce nociceptor sensitivity in the peripheral nervous system. Surgical trauma triggers the release of ATP, which ultimately binds to purinergic receptors (P2XR). This signaling pathway represents another factor responsible for the visceral hypersensitivity and chronic abdominal pain associated with enteric gliosis. Gliotransmitter release activates the mesenteric plexus enteric nociceptive neurons and TRVP1 sensory neurons. Nociceptor activation and the release of immunoinflammatory mediators may persistently elevate for weeks or months, leading to the transition to chronic or neuropathic pain. BBB: brain blood barrier; CSF1: colony-stimulating factor 1; CSF3: colony-stimulating factor 3; EGCs: enteric glial cells; NST: nucleus solitary tract; P2X2: purinergic 2 × 2 receptor; TRVP1: transient receptor potential vanilloid receptor.

Candidate Homo sapiens genes, from OCR of the figure and alias matching: CSF1, CSF3, NTS
